Reaction: H2O + N,N'-Diacetylchitobiose <-> Acetate + N-Acetylchitobiose (SABIO-RK)

Bacillus cereus: peptidoglycan-N-acetylglucosamine deacetylase (EC 3.5.1.104).
  H2O + N,N'-Diacetylchitobiose => Acetate + N-Acetylchitobiose; rate law Michaelis-Menten; recombinant; pH 6, 50 °C; Km(N,N'-Diacetylchitobiose) 0.0041 M, Vmax 0.000405 mol s^-1 g^-1, kcat/Km(N,N'-Diacetylchitobiose) 3000 M^-1 s^-1
Bacillus cereus: peptidoglycan-N-acetylglucosamine deacetylase (EC 3.5.1.104), BC_3618 (Q81AF4). Source: Peptidoglycan N-acetylglucosamine deacetylases from Bacillus cereus, highly conserved proteins in Bacillus anthracis (PMID 15961396).
  H2O + N,N'-Diacetylchitobiose => N-Acetylchitobiose + Acetate; rate law Michaelis-Menten; recombinant; pH 8, 37 °C; kcat/Km(N,N'-Diacetylchitobiose) 700 M^-1 s^-1, Km(N,N'-Diacetylchitobiose) 0.0039 M, Vmax 0.000145 mol s^-1 g^-1
Thermococcus kodakaraensis: N,N'-diacetylchitobiose non-reducing end deacetylase (EC 3.5.1.136), dac (Q6F4N1). Source: Concerted action of diacetylchitobiose deacetylase and exo-beta-D-glucosaminidase in a novel chitinolytic pathway in the hyperthermophilic archaeon Thermococcus kodakaraensis KOD1 (PMID 15136574).
  N,N'-Diacetylchitobiose + H2O => Acetate + N-Acetylchitobiose; rate law Michaelis-Menten; recombinant; pH 8.5, 75 °C; Vmax 0.0008083 ± 3.333e-05 mol s^-1 g^-1, concentration(N,N'-Diacetylchitobiose) 0.0025 to 0.08 M, kcat/Km(N,N'-Diacetylchitobiose) 770 M^-1 s^-1, Km(N,N'-Diacetylchitobiose) 0.0318 ± 0.0029 M